Complex: Phosphatidylinositol 4-kinase complex
Species: Homo sapiens
Database: CORUM
Description: The phosphatidylinositol 4-kinase complex is composed of PI4KA, EFR3 (EFR3A or EFR3B), TTC7 (TTC7A or TTC7B) and FAM126 (FAM126A or FAM126B).
Synonyms: PI4K complex
Functions: plasma membrane; phosphatidylinositol biosynthetic process; myelination
Disease: Hypomyelination and congenital cataract (HCC) is caused by mutations in FAM126A.
Cell line: HEK 293T cells
Purification: anti tag coimmunoprecipitation; electron microscopy
Reference: PMID 26571211

Subunits (4):
- GSPT2 (G1 to S phase transition 2): Eukaryotic peptide chain release factor GTP-binding subunit ERF3B
- HYCC1 (hyccin PI4KA lipid kinase complex subunit 1): Hyccin
- PI4KA (phosphatidylinositol 4-kinase alpha): Phosphatidylinositol 4-kinase alpha
- TTC7B (tetratricopeptide repeat domain 7B): Tetratricopeptide repeat protein 7B
